MNXR122487: reaction in the MetaNetX namespace

Reaction: tetrahydrogeranylgeranyl-bacteriochlorophyll a (MNXM13006) + NADPH (MNXM738702) = NADP(+) (MNXM5) + bacteriochlorophyll a (MNXM730200)
Mass and charge balanced.

The same reaction in each source database:
- MetaCyc RXN-8791: bacteriochlorophyll a + NADP+ <= phyta-2,14-dienyl bacteriochlorophyllide a + NADPH + H+
